Pathway figure: Negative regulation of tumor-infiltrating NK cell in clear cell renal cell carcinoma patients through the exosomal pathway
Paper: Negative regulation of tumor-infiltrating NK cell in clear cell renal cell carcinoma patients through the exosomal pathway. Yang Xia, et al. Oncotarget. 2017 Jun 6;8(23):37783-37795. PMC5514949, F7
Automatic matches of the figure's words to Homo sapiens gene names (unchecked): SMAD4, SMAD2, SMAD3
Automatic matches of the figure's words to Mus musculus gene names (unchecked): Smad4, Smad2, Smad3

Caption: . A schematic illustration showed that clear cell renal carcinoma cell-derived exosomes could induce NK cells dysfunction by activating Smad signaling through exosomal surface TGF-β1.
